ModelSEED biochemistry: compounds

gamma-Glu-Cys-gamma-Glu-Cys-beta-Ala (cpd23908): formula C19H29N5O10S2, charge 0, mass 551.586; synonyms gamma-L-glutamyl-L-cysteinyl-gamma-L-glutamyl-L-cysteinyl-beta-L-Alanine; MetaCyc CPD-13498; reaction: GSH + gamma-L-Glutamyl-L-cysteinyl-beta-alanine <=> Glycine + gamma-Glu-Cys-gamma-Glu-Cys-beta-Ala (rxn22971)
2,4,6-trihydroxybenzene carboxylic acid (cpd23909): formula C7H5O5, charge -1, mass 170.0; SMILES O=C([O-])c1c(O)cc(O)cc1O; InChIKey IBHWREHFNDMRPR-UHFFFAOYSA-M; synonyms 2,4,6-trihydroxybenzoic acid; phloroglucinic acid; phloroglucinol carboxylate; phloroglucinol carboxylic acid; phloroglucinolcarboxylic acid; MetaCyc CPD-13499; reaction: H2O + 2-Protocatechoylphloroglucinolcarboxylate => H+ + Protocatechuate + 2,4,6-trihydroxybenzene carboxylic acid (rxn22974)
carbamic acid, dithio-, ion(1-) (cpd23910): formula CH2NS2, charge -1, mass 93.0; SMILES NC(=S)[S-]; InChIKey DKVNPHBNOWQYFE-UHFFFAOYSA-M; synonyms carbamodithioate; carbamodithioic acid, ion(1-); dithiocarbamate; dithiocarbamate anion; MetaCyc CPD-13501
IO3- (cpd23911): formula IO3, charge -1, mass 176.0; SMILES [O-][I+2]([O-])O; InChIKey ICIWUVCWSCSTAQ-UHFFFAOYSA-M; synonyms iodate; trioxidoiodate(1-); MetaCyc CPD-13505
silver nitrate (cpd23912): synonyms AgNO3; MetaCyc CPD-13508
aluminum chloride (cpd23913): MetaCyc CPD-13515
N-acetylmuramoyl-L-ala-D-glu-(L)-meso-diaminopimelic acid -(L)-D-ala (cpd23917): formula C29H46N6O16, charge -2, mass 736.0; SMILES CC(=O)NC1C(O)OC(CO)C(O)C1OC(C)C(=O)NC(C)C(=O)NC(CCC(=O)[O-])C(=O)NC(CCCC([NH3+])C(=O)[O-])C(=O)NC(C)C(=O)[O-]; InChIKey GGDWMFRPCXZDIV-UHFFFAOYSA-L; synonyms N-acetylmuramoyl-L-ala-D-glu-(L)-meso-diaminopimelate -(L)-D-ala; MetaCyc CPD-13527; reaction: H2O + N-acetylmuramoyl-L-ala-D-glu-(L)-meso-diaminopimelic acid -(L)-D-ala <=> meso-diaminopimelic acid-(L)-D-ala + N-acetylmuramoyl-L-ala-D-glu (rxn18072)
meso-diaminopimelic acid-(L)-D-ala (cpd23918): formula C10H19N3O5, charge 0, mass 261.0; SMILES CC(NC(=O)C([NH3+])CCCC([NH3+])C(=O)[O-])C(=O)[O-]; InChIKey FYLJMEVOYGRSRL-UHFFFAOYSA-N; synonyms meso-diaminopimeloyl-alanine; MetaCyc CPD-13528; reaction: H2O + N-acetylmuramoyl-L-ala-D-glu-(L)-meso-diaminopimelic acid -(L)-D-ala <=> meso-diaminopimelic acid-(L)-D-ala + N-acetylmuramoyl-L-ala-D-glu (rxn18072)
N-acetylmuramoyl-L-ala-D-glu (cpd23919): formula C19H29N3O12, charge -2, mass 493.0; SMILES CC(=O)NC1C(O)OC(CO)C(O)C1OC(C)C(=O)NC(C)C(=O)NC(CCC(=O)[O-])C(=O)[O-]; InChIKey ONWXTUROIDEFMO-UHFFFAOYSA-L; MetaCyc CPD-13529; reaction: H2O + N-acetylmuramoyl-L-ala-D-glu-(L)-meso-diaminopimelic acid -(L)-D-ala <=> meso-diaminopimelic acid-(L)-D-ala + N-acetylmuramoyl-L-ala-D-glu (rxn18072)
ent-kauran-17,19-dioate (cpd23923): formula C20H28O4, charge -2, mass 334.0; SMILES CC1(C(=O)[O-])CCCC2(C)C3CCC4CC3(CCC12)CC4C(=O)[O-]; InChIKey HITLMPHPGUZLGI-UHFFFAOYSA-L; synonyms ent-kauran-17,19-dioic acid; kauralexin A2; MetaCyc CPD-13540; reaction: NADPH + O2 + ent-kaur-19-al-17-oate => H2O + NADP + ent-kauran-17,19-dioate (rxn23033)
ent-kaur-15-en-17,19-dioate (cpd23926): formula C20H26O4, charge -2, mass 332.0; SMILES C[C@@]12CCC[C@@](C)(C(=O)[O-])C1CC[C@]13C=C(C(=O)[O-])[C@H](CCC12)C3; InChIKey YQNLDLVKFNZFTI-FMSVMPKNSA-L; synonyms ent-kauran-17,19-dioic acid; kauralexin B2; MetaCyc CPD-13543; reaction: NADPH + O2 + ent-kaur-15-en-19-al-17-oate => H2O + NADP + ent-kaur-15-en-17,19-dioate (rxn23036)
13-cis-retinoate (cpd23931): formula C20H27O2, charge -1, mass 300.0; SMILES CC1=C(/C=C/C(C)=C/C=C/C(C)=C\C(=O)[O-])C(C)(C)CCC1; InChIKey SHGAZHPCJJPHSC-XFYACQKRSA-M; synonyms (2Z,4E,6E,8E)-3,7-dimethyl-9-(2,6,6-trimethyl-1-cyclohexen-1-yl)-2,4,6,8-nonatetraenoate; 13-cis-Retinoic acid; KEGG C07058; MetaCyc CPD-13548; ChEBI 169952; reaction: H2O + NAD + (2Z,4E,6E,8E)-3,7-dimethyl-9-(2,6,6-trimethylcyclohex-1-en-1-yl)nona-2,4,6,8-tetraenal => NADH + 2 H+ + 13-cis-retinoate (rxn56291)
6-(O-beta-D-glucopyranosyl) camalexin (cpd23935): formula C17H18N2O5S, charge 0, mass 362.0; SMILES OCC1OC(c2ccc3c(-c4nccs4)c[nH]c3c2)C(O)C(O)C1O; InChIKey NUZXOMGQIJLFGX-UHFFFAOYSA-N; MetaCyc CPD-13561
Dol14-P (cpd23937): formula C70H115O4P, charge -2, mass 1052.0; SMILES CC(C)=CCC/C(C)=C/CC/C(C)=C/CC/C(C)=C\CC/C(C)=C\CC/C(C)=C\CC/C(C)=C\CC/C(C)=C\CC/C(C)=C\CC/C(C)=C\CC/C(C)=C\CC/C(C)=C\CC/C(C)=C\CCC(C)CCOP(=O)([O-])[O-]; InChIKey HEEYBOURDAHIRM-YEPMOUTASA-L; synonyms C70 dolichol phosphate; dolichol-14 phosphate; dolichol14-phosphate; MetaCyc CPD-13565
(4S)-4-(5,5-dimethylcyclohex-1-en-1-yl)-4-hydroxycyclohex-1-ene-1-carboxylic acid (cpd23938): formula C15H21O3, charge -1, mass 250.0; SMILES CC1(C)CCC=C([C@]2(O)CC=C(C(=O)[O-])CC2)C1; InChIKey LADBPVPUWQYSSY-HNNXBMFYSA-M; synonyms zealexin A2; MetaCyc CPD-13570; reaction: 4-(5,5-dimethylcyclohex-1-en-1-yl)-cyclohex-1-ene-1-carboxylic acid => (4S)-4-(5,5-dimethylcyclohex-1-en-1-yl)-4-hydroxycyclohex-1-ene-1-carboxylic acid (rxn23039)
4-(5,5-dimethylcyclohex-1-en-1-yl)cyclohexa-1,3-diene-1-carboxylic acid (cpd23940): formula C15H19O2, charge -1, mass 232.0; SMILES CC1(C)CCC=C(C2=CC=C(C(=O)[O-])CC2)C1; InChIKey FLTRYYPYDXSVMK-UHFFFAOYSA-M; synonyms zealexin B1; MetaCyc CPD-13572; reaction: Acceptor + 4-(5,5-dimethylcyclohex-1-en-1-yl)-cyclohex-1-ene-1-carboxylic acid <=> 4-(5,5-dimethylcyclohex-1-en-1-yl)cyclohexa-1,3-diene-1-carboxylic acid + Donor-H2 (rxn23041)
cyclopropylglycine (cpd23942): formula C5H9NO2, charge 0, mass 115.0; SMILES [NH3+]C(C(=O)[O-])C1CC1; InChIKey BUSBCPMSNBMUMT-UHFFFAOYSA-N; MetaCyc CPD-13585
1-(4-amino-2-methylpyrimid-5-ylmethyl)-3-(beta-hydroxyethyl)-2-methylpyridinium (cpd23943): formula C14H19N4O, charge 1, mass 259.0; SMILES Cc1ncc(C[n+]2cccc(CCO)c2C)c(N)n1; InChIKey PZWYDZMWPANLMB-UHFFFAOYSA-N; synonyms 1-(4-amino-2-methylpyrimid-5-ylmethyl)-3-(2-hydroxyethyl)-2-methylpyridinium; 1-[(4-amino-2-methylpyrimidin-5-yl)methyl]-3-(2-hydroxyethyl)-2-methylpyridinium; pyrithiamine cation; MetaCyc CPD-13586; ChEBI 72290; reaction: H2O + H+ + 1-(4-amino-2-methylpyrimid-5-ylmethyl)-3-(beta-hydroxyethyl)-2-methylpyridinium => NH3 + 1-(4-hydroxy-2-methylpyrimid-5-ylmethyl)-3-(beta-hydroxyethyl)-2-methylpyridinium (rxn47772)
1-(4-hydroxy-2-methylpyrimid-5-ylmethyl)-3-(beta-hydroxyethyl)-2-methylpyridinium (cpd23944): formula C14H18N3O2, charge 1, mass 259.0; SMILES Cc1nc(=O)c(C[n+]2cccc(CCO)c2C)c[nH]1; InChIKey PINBHFPAOLBYDE-UHFFFAOYSA-O; synonyms 1-(4-hydroxy-2-methylpyrimid-5-ylmethyl)-3-(2-hydroxyethyl)-2-methylpyridinium; 1-(4-hydroxy-2-methylpyrimid-5-ylmethyl)-3-(2-hydroxyethyl)-2-methylpyridinium cation; 1-(4-hydroxy-2-methylpyrimid-5-ylmethyl)-3-(2-hydroxyethyl)-2-methylpyridinium(1+); 3-(2-hydroxyethyl)-1-[(4-hydroxy-2-methylpyrimidin-5-yl)methyl]-2-methylpyridinium; MetaCyc CPD-13587; ChEBI 57975; reaction: H2O + H+ + 1-(4-amino-2-methylpyrimid-5-ylmethyl)-3-(beta-hydroxyethyl)-2-methylpyridinium => NH3 + 1-(4-hydroxy-2-methylpyrimid-5-ylmethyl)-3-(beta-hydroxyethyl)-2-methylpyridinium (rxn47772)
sec-butylmercury (cpd23946): formula C4H9Hg, charge 1, mass 258.0; SMILES CC[CH](C)[Hg+]; InChIKey VOCKTHVREWBRMO-UHFFFAOYSA-N; MetaCyc CPD-13589
deferoxamine (cpd23947): formula C25H49N6O8, charge 1, mass 560.0; SMILES CC(=O)N(O)CCCCCNC(=O)CCC(=O)N(O)CCCCCNC(=O)CCC(=O)N(O)CCCCC[NH3+]; InChIKey UBQYURCVBFRUQT-UHFFFAOYSA-O; synonyms deferoxamine mesylate; deferrioxamine B; desferal; desferrioxamine B; KEGG C06940; MetaCyc CPD-13592, CPD-3764, CPD-8951; obsolete
5-bromo-4-chloro-3-indoxyl phosphate (cpd23948): formula C8H4BrClNO3P, charge -2, mass 310.0; SMILES O=P([O-])([O-])c1c[nH]c2ccc(Br)c(Cl)c12; InChIKey LCMKIZCKYWDNNH-UHFFFAOYSA-L; MetaCyc CPD-13593
p-toluidine (cpd23949): formula C7H9N, charge 0, mass 107.0; SMILES Cc1ccc(N)cc1; InChIKey RZXMPPFPUUCRFN-UHFFFAOYSA-N; MetaCyc CPD-13594
cetyltrimethylammonium (cpd23950): formula C19H42N, charge 1, mass 284.0; SMILES CCCCCCCCCCCCCCCC[N+](C)(C)C; InChIKey RLGQACBPNDBWTB-UHFFFAOYSA-N; MetaCyc CPD-13595
1,2-dihydroxy-3,5-benzenedisulfonate (cpd23951): formula C6H4O8S2, charge -2, mass 270.0; SMILES O=S(=O)([O-])c1cc(O)c(O)c(S(=O)(=O)[O-])c1; InChIKey XXAXVMUWHZHZMJ-UHFFFAOYSA-L; synonyms 1,2-dihydroxybenzene-3,5-disulfonic acid; 1,2-dihydroxybenzenedisulfonate; 1,3-benzenedisulfonic acid, 4,5-dihydroxy; 3,5-disulfocatechol; 4,5-dihydroxy-m-benzenedisulfonate; 4,5-dihydroxy-m-benzenedisulfonic acid; 4,5-dihydroxybenzene-1,3-disulfonate; dihydroxy benzene disulfonate disodium salt; MetaCyc CPD-13597
cyclobrassinin (cpd23952): formula C11H10N2S2, charge 0, mass 234.0; SMILES CSC1=NCc2c([nH]c3ccccc23)S1; InChIKey MVMVWNMQGBYIDM-UHFFFAOYSA-N; MetaCyc CPD-13599
1-beta-D-glucopyranosylbrassinin (cpd23953): formula C16H19N2O6S2, charge -1, mass 400.0; SMILES OC[C@H]1O[C@@H](On2cc(CNC(=S)[S-])c3ccccc32)[C@H](O)[C@@H](O)[C@@H]1O; InChIKey DEXHPNDGURCKFA-QMIVOQANSA-M; MetaCyc CPD-13601
(Z)-butanethiol-S-oxide (cpd23957): formula C4H8OS, charge 0, mass 104.0; SMILES CCCC=S=O; InChIKey BQXJLKVZTDDERJ-UHFFFAOYSA-N; synonyms (Z)-(butylidenesulfaniumyl)oxidanide; (Z)-butanethial S-oxide; (Z)-butanethial oxide; (Z)-butylidene-lambda4-sulfanone; BTSO; MetaCyc CPD-13606; ChEBI 183060; reaction: 1-butenesulfenate <=> (Z)-butanethiol-S-oxide (rxn23063)
L-threo-DHS (cpd23960): formula C18H40NO2, charge 1, mass 301.0; SMILES CCCCCCCCCCCCCCC[C@H](O)[C@@H]([NH3+])CO; InChIKey OTKJDMGTUTTYMP-ROUUACIJSA-O; synonyms L-threo-sphinganine; L-threo-sphinganine (C18); L-threo-DHS (C18); L-threo-dihydrosphingosine; L-threo-dihydrosphingosine (C18); safingol; safingol (C18); threo-L-sphinganine; MetaCyc CPD-13613; reaction: NADP + L-threo-DHS <=> NADPH + H+ + 3-Dehydrosphinganine (rxn23074)
12,13-epoxy-9-cis-octadecenoate (cpd23974): formula C18H31O3, charge -1, mass 296.0; SMILES CCCCCC1OC1C/C=C/CCCCCCCC(=O)[O-]; InChIKey CCPPLLJZDQAOHD-DHZHZOJOSA-M; synonyms 12,13-epoxy-9-cis-octadecenoic acid; MetaCyc CPD-13637; reaction: H2O2 + 2 Linoleate => 2 H+ + 9,10-epoxy-12-cis-octadecenoate + 12,13-epoxy-9-cis-octadecenoate (rxn23087)
6-dehydrogingerdione (cpd23978): formula C17H22O4, charge 0, mass 290.0; SMILES CCCCCC(=O)/C=C(O)/C=C/c1ccc(O)c(OC)c1; InChIKey FZWNRFAUDBWSKY-QNQPVOBRSA-N; MetaCyc CPD-13645
prosolanapyrone I (cpd23980): formula C18H24O3, charge 0, mass 288.0; SMILES C/C=C/C=C/CCCC/C=C/c1cc(OC)c(C)c(=O)o1; InChIKey HABKBTVBKICYGZ-YAPKZDNLSA-N; MetaCyc CPD-13653
solanapyrone E (cpd23981): formula C18H24O4, charge 0, mass 304.0; SMILES COc1cc(C2C(C)C=CC3CCCCC32)oc(=O)c1CO; InChIKey YJHFAFJKTXEFDR-UHFFFAOYSA-N; synonyms solanapyrone B; MetaCyc CPD-13658, CPD-13659, solanapyrone-B
solanapyrone D (cpd23982): formula C18H22O4, charge 0, mass 302.0; SMILES COc1cc([C@H]2[C@@H]3CCCC[C@H]3C=C[C@H]2C)oc(=O)c1C=O; InChIKey AWQLNKJBXASXDU-IPJQOSJUSA-N; MetaCyc CPD-13660
N,N''-diacetylchitotriose (cpd23984): formula C22H40N3O15, charge 1, mass 585.0; SMILES CC(=O)N[C@H]1[C@H](O[C@H]2[C@H](O)[C@@H]([NH3+])[C@H](O[C@H]3[C@H](O)[C@@H](NC(C)=O)C(O)O[C@@H]3CO)O[C@@H]2CO)O[C@H](CO)[C@@H](O)[C@@H]1O; InChIKey DATDAAORWUFBHE-MFDLWANMSA-O; synonyms N-[(2S,3R,4R,5S,6R)-2-{[(2R,3S,4R,5R,6S)-5-amino-6-{[(2R,3S,4R,5R,6R)-5-acetamido-4,6-dihydroxy-2-(hydroxymethyl)oxan-3-yl]oxy}-4-hydroxy-2-(hydroxymethyl)oxan-3-yl]oxy}-4,5-dihydroxy-6-(hydroxymethyl)oxan-3-yl]acetamide; MetaCyc CPD-13664; reaction: H2O + chitotriose <=> Acetate + N,N''-diacetylchitotriose (rxn23099)
phaeophytin b (cpd23988): formula C55H70N4O6, charge 0, mass 881.0; SMILES C=CC1=C(C)C2=NC1=CC1=NC(=CC3=NC4=C(C5=NC(=C2)[C@@H](C)[C@@H]5CCC(=O)OC/C=C(\C)CCC[C@H](C)CCC[C@H](C)CCCC(C)C)C(C(=O)OC)C(=O)C4=C3C)C(CC)=C1C=O; InChIKey PROTXRDBJPCNCE-TZZSBXDUSA-N; MetaCyc CPD-13672; reaction: H2O + H+ + phaeophytin b <=> Phytol + pheide b (rxn23102)
3 beta-hydroxy-7,12-diketocholanate (cpd23989): formula C24H35O5, charge -1, mass 404.0; SMILES C[C@H](CCC(=O)[O-])[C@H]1CC[C@H]2[C@@H]3C(=O)C[C@@H]4C[C@@H](O)CC[C@]4(C)[C@H]3CC(=O)[C@]12C; InChIKey MAFJMPFLJJCSTB-WZEKGQGHSA-M; synonyms 3 beta-hydroxy-7,12-diketocholanic acid; MetaCyc CPD-13677; reaction: NADP + 3 beta-hydroxy-7,12-diketocholanate <=> NADPH + H+ + Dehydrocholic acid (rxn23105)